2,4-Dichlorotoluene: biotransformation pathway (enviPath, EAWAG-BBD)

2,4-Dichlorotoluene (2,4-DCT) is a halogenated aromatic hydrocarbon. In the chemical production industry it is found as an intermediate in the synthesis of agrochemicals (e.g., pesticides, herbicides) and pharmaceuticals. Toxicity data for compounds structurally similar to DCTs indicate that it likely exhibits moderate toxicity to aquatic organisms, and will have a moderate potential for bioaccumulation in the environment. 2,4-DCT is hydrophobic, meaning it may be subject to soil and sediment adsorption. 2,4-DCT is also volatile and has been characterized by the EPA as a hazardous air pollutant (HAP). The aerobic pathway for biodegradation of 2,4-DCT is initiated by Ralstonia sp. strain PS12 ([http://www.ncbi.nlm.nih.gov/pubmed/12218011|Pollman et al., 2002]). Ring dioxygenation is followed by intradiol cleavage to form 3,5-dichloro-3-methylmuconate. Subsequent degradation involves two different methods for dechlorination. The methylmaleylacetate derivates listed here are the last known intermediates, and are assumed to enter more common intermediary metabolism, but their further metabolism is not well-characterized. Under anaerobic conditions, 2,4-DCT is subject to reductive dehalogenation (loss of chlorine), ultimately entering the anerobic toluene biodegradative pathway.